Schematic pathway illustrating the potential role of 1,3,5-tricaffeoylquinic acid (5) in human ovarian cancer cell apoptosis and tube formation in human umbilical vein endothelial cells
1,3,5-Tricaffeoylquinic Acid from Ipomoea batatas Vines Induced Ovarian Cancer Cell Apoptosis and Inhibited Endothelial Tube Formation. Dahae Lee, et al. Biomol Ther (Seoul). 2025 May 1;33(3). PMC12059361, F8

Schematic pathway illustrating the potential role of 1,3,5-tricaffeoylquinic acid (5) in human ovarian cancer cell apoptosis and tube formation in human umbilical vein endothelial cells. VEGFR2, vascular endothelial growth factor receptor 2; ERK, extracellular signalregulated kinase; PI3K, phosphoinositide 3-kinase; mTOR, Bax, Bcl-2-associated X protein; cleaved PARP, cleaved poly (ADP-ribose) polymerase

Possible Homo sapiens genes, matched automatically to the figure's text: VEGFA, VEGFB, VEGFC, VEGFD, PGF, KDR, PIK3CA, PIK3CB, PIK3CD, PIK3CG, PIK3R3, PIK3R4, PIK3R5, PIK3R6, PIK3R1, PIK3R2, AKT1, AKT2, AKT3, EPHB2, MAPK1, MAPK3, MTOR, BCL2, TNFRSF1A, TNFRSF1B, TNFRSF10A, TNFRSF10B, TNFRSF10C, TNFRSF10D, FAS, PARP1, COL11A2, PARP2, PARP3, PARP4, PARP6, PARP8, PARP9, PARP10, PARP11, PARP12, PARP14, PARP15, PARP16, TNKS, TNKS2, TIPARP
